MNXR183941: histone deacetylase

Reaction: BCCP-monomers + acetate = H(+) + N(6)-acetyl-L-lysine residue + H2O
Mass and charge balanced.
Compounds:
- BCCP-monomers (MNXM16230; seedM:cpd22422), C6H14N2O*2, charge 2, SMILES [*][NH2+][C@@H](CCCC[NH3+])C([*])=O
- acetate (MNXM26; chebi:30089), C2H3O2, charge -1, SMILES CC(=O)[O-]
- H(+) (MNXM1; mnx:PROTON), H, charge 1, SMILES [H+]
- N(6)-acetyl-L-lysine residue (MNXM726992; chebi:61930), C8H14N2O2*2, charge 0, SMILES [*]N[C@@H](CCCCNC(C)=O)C([*])=O
- H2O (WATER; mnx:WATER), H2O, charge 0, SMILES [H]O[H]
EC numbers: 3.5.1.98 (histone deacetylase)

The same reaction in each source database:
- ModelSEED rxn41256: H2O + Tubulin-acetyl-L-lysine = Acetate + BCCP-monomers
